Pathway: L-isoleucine biosynthesis
Organism: Shigella flexneri

Class: Amino-acid biosynthesis

Sub-pathway: 2-oxobutanoate from L-threonine
Member: 2-iminobutanoate/2-iminopropanoate deaminase, gene yjgF (SF4247), UniProt P0AF95, EC 3.5.99.10
  2-iminobutanoate + H2O = 2-oxobutanoate + NH4(+) [RHEA:39975]
  2-iminopropanoate + H2O = pyruvate + NH4(+) [RHEA:40671]
  Location: Cytoplasm
  Function: Accelerates the release of ammonia from reactive enamine/imine intermediates of the PLP-dependent threonine dehydratase (IlvA) in the low water environment of the cell. It catalyzes the deamination of enamine/imine intermediates to yield 2-ketobutyrate and ammonia. May have a role in the purine metabolism (By similarity).
  Evidence for the pathway: by similarity

Sub-pathway: L-isoleucine from 2-oxobutanoate
Step 1 of 4: Acetolactate synthase isozyme 2 small subunit, gene ilvM (SF3844), UniProt P0ADG3, EC 2.2.1.6
  2 pyruvate + H(+) = (2S)-2-acetolactate + CO2 [RHEA:25249]
  Cofactors: Mg(2+), thiamine diphosphate
Step 2 of 4: Ketol-acid reductoisomerase (NADP(+)), gene ilvC (SF3848), UniProt Q7UB34, EC 1.1.1.86
  (2R)-2,3-dihydroxy-3-methylbutanoate + NADP(+) = (2S)-2-acetolactate + NADPH + H(+) [RHEA:22068]
  (2R,3R)-2,3-dihydroxy-3-methylpentanoate + NADP(+) = (S)-2-ethyl-2-hydroxy-3-oxobutanoate + NADPH + H(+) [RHEA:13493]
  Cofactors: Mg(2+)
  Function: Involved in the biosynthesis of branched-chain amino acids (BCAA). Catalyzes an alkyl-migration followed by a ketol-acid reduction of (S)-2-acetolactate (S2AL) to yield (R)-2,3-dihydroxy-isovalerate. In the isomerase reaction, S2AL is rearranged via a Mg-dependent methyl migration to produce 3-hydroxy-3-methyl-2-ketobutyrate (HMKB). In the reductase reaction, this 2-ketoacid undergoes a metal-dependent reduction by NADPH to yield (R)-2,3-dihydroxy-isovalerate.
  Evidence for the pathway: by sequence model
Step 3 of 4: Dihydroxy-acid dehydratase, gene ilvD (SF3846), UniProt Q83PI6, EC 4.2.1.9
  (2R)-2,3-dihydroxy-3-methylbutanoate => 3-methyl-2-oxobutanoate + H2O [RHEA:24809]
  (2R,3R)-2,3-dihydroxy-3-methylpentanoate => (S)-3-methyl-2-oxopentanoate + H2O [RHEA:27694]
  Cofactors: [2Fe-2S] cluster, Mg(2+)
  Function: Functions in the biosynthesis of branched-chain amino acids. Catalyzes the dehydration of (2R,3R)-2,3-dihydroxy-3-methylpentanoate (2,3-dihydroxy-3-methylvalerate) into 2-oxo-3-methylpentanoate (2-oxo-3-methylvalerate) and of (2R)-2,3-dihydroxy-3-methylbutanoate (2,3-dihydroxyisovalerate) into 2-oxo-3-methylbutanoate (2-oxoisovalerate), the penultimate precursor to L-isoleucine and L-valine, respectively.
  Evidence for the pathway: by sequence model
